Pax5: innate immunity interactions
Curated in InnateDB. Organism: Mus musculus.

- Complex of 3 interactors (physical association). coimmunoprecipitation, kidney cell line, PMID 12244173
- Complex of 3 interactors (physical association; Cd19 dna). chromatin immunoprecipitation assay, spleen, PMID 17513763
- Complex of 3 interactors (physical association; Cr2 dna). chromatin immunoprecipitation assay, spleen, PMID 17513763; chromatin immunoprecipitation assay, b cell, spleen, PMID 17140663
- Complex of 3 interactors (physical association; Fcer2a dna). chromatin immunoprecipitation assay, spleen, PMID 17513763; chromatin immunoprecipitation assay, b cell, spleen, PMID 17140663
- Irf4 interacts with Pax5 (transcriptional regulation; Pax5 dna). chromatin immunoprecipitation assays, pro-B cell, PMID 19345119
- Lef1 interacts with Pax5 (physical association). anti tag coimmunoprecipitation, kidney cell line, PMID 12244173; affinity chromatography technology, PMID 12244173
- Pax5 interacts with Ebf1 (physical association; Pax5 dna). unspecified method, PMID 12811842; chromatin immunoprecipitation assays, pro-B cell, PMID 19345119; electrophoretic mobility supershift assay, pro-B cell, PMID 19345119
- Pax5 interacts with Edf1 (physical association; Pax5 dna). chromatin immunoprecipitation assay, pro-B cell, PMID 20543837
- Pax5 interacts with Irf8 (transcriptional regulation; Pax5 dna). chromatin immunoprecipitation assays, pro-B cell, PMID 19345119
- Pax5 interacts with Nfkb1 (transcriptional regulation; Pax5 dna). chromatin immunoprecipitation assays, B cell, B-lymphoma cell line, PMID 19345119
- Pax5 interacts with Prdm1 (physical association; Pax5 dna). chromatin immunoprecipitation assay, T cell, spleen, PMID 24120360
- Pax5 interacts with Rag2 (physical association; Rag2 dna). affinity chromatography technology, PMID 12244173; chromatin immunoprecipitation assays, pre-B cell, PMID 12244173; unspecified method, PMID 10845919
- Pax5 interacts with Rel (transcriptional regulation; Pax5 dna). chromatin immunoprecipitation assays, B cell, B-lymphoma cell line, PMID 19345119
- Pax5 interacts with Sfpi1 (transcriptional regulation; Pax5 dna). chromatin immunoprecipitation assays, pro-B cell, PMID 19345119